Choline/ethanolamine kinase (gene CHKB, UniProt Q9Y259, HMDBP00777, locus 22q13.33); also called CK, CKB, CKEKB, Choline kinase beta, Choline kinase-like protein, EK, EKB, Ethanolamine kinase, Ethanolamine kinase beta, choline/ethanolamine kinase beta, SubName: HCG16873, isoform CRA_a, SubName: cDNA, FLJ95084, Homo sapiens choline kinase-like (CHKL), transcript variant 1,mRNA

Organism: Homo sapiens
Type: enzyme
EC: 2.7.1.32, 2.7.1.82
General function: Cell wall/membrane/envelope biogenesis
Specific function: Has a key role in phospholipid biosynthesis. Catalyzes the first step in phosphatidylethanolamine biosynthesis. Phosphorylates ethanolamine, and can also act on choline (in vitro). Has higher activity with ethanolamine. May not significantly contribute to in vivo phosphatidylcholine biosynthesis.
Domains: Choline_kinase (PF01633)

Reactions:
reaction R01021 (experimental data)
reaction R01468 (experimental data)

Pathways:
Glycerophospholipid metabolism (map00564); phosphatidylethanolamine biosynthesis

Associated metabolites:
Choline; Ethanolamine; O-Phosphoethanolamine; Adenosine triphosphate; ADP; Phosphorylcholine

Gene Ontology:
Biological process: phosphatidylethanolamine biosynthetic process
Cellular component: cytosol
Molecular function: ATP binding; choline kinase activity; ethanolamine kinase activity

References:
PMID 15489334, PMID 17924679, PMID 10591208, PMID 15461802, PMID 10918069, PMID 19915674